Organism: Synechococcus sp. (strain RCC307)

Sub-pathway: L-isoleucine from 2-oxobutanoate
Step 2 of 4: Ketol-acid reductoisomerase (NADP(+)), gene ilvC (SynRCC307_0594), UniProt A5GRI8, EC 1.1.1.86
  (2R)-2,3-dihydroxy-3-methylbutanoate + NADP(+) = (2S)-2-acetolactate + NADPH + H(+) [RHEA:22068]
  (2R,3R)-2,3-dihydroxy-3-methylpentanoate + NADP(+) = (S)-2-ethyl-2-hydroxy-3-oxobutanoate + NADPH + H(+) [RHEA:13493]
  Cofactors: Mg(2+)
  Function: Involved in the biosynthesis of branched-chain amino acids (BCAA). Catalyzes an alkyl-migration followed by a ketol-acid reduction of (S)-2-acetolactate (S2AL) to yield (R)-2,3-dihydroxy-isovalerate. In the isomerase reaction, S2AL is rearranged via a Mg-dependent methyl migration to produce 3-hydroxy-3-methyl-2-ketobutyrate (HMKB). In the reductase reaction, this 2-ketoacid undergoes a metal-dependent reduction by NADPH to yield (R)-2,3-dihydroxy-isovalerate.
  Evidence for the pathway: by sequence model
Step 3 of 4: Dihydroxy-acid dehydratase, gene ilvD (SynRCC307_1248), UniProt A5GTE2, EC 4.2.1.9
  (2R)-2,3-dihydroxy-3-methylbutanoate => 3-methyl-2-oxobutanoate + H2O [RHEA:24809]
  (2R,3R)-2,3-dihydroxy-3-methylpentanoate => (S)-3-methyl-2-oxopentanoate + H2O [RHEA:27694]
  Cofactors: [2Fe-2S] cluster, Mg(2+)
  Function: Functions in the biosynthesis of branched-chain amino acids. Catalyzes the dehydration of (2R,3R)-2,3-dihydroxy-3-methylpentanoate (2,3-dihydroxy-3-methylvalerate) into 2-oxo-3-methylpentanoate (2-oxo-3-methylvalerate) and of (2R)-2,3-dihydroxy-3-methylbutanoate (2,3-dihydroxyisovalerate) into 2-oxo-3-methylbutanoate (2-oxoisovalerate), the penultimate precursor to L-isoleucine and L-valine, respectively.
  Evidence for the pathway: by sequence model

Pathway: L-isoleucine biosynthesis (amino-acid biosynthesis) in Synechococcus sp. (strain RCC307).
